Salidroside reduces neuropathology in Alzheimer’s disease models by targeting NRF2/SIRT3 pathway
Salidroside reduces neuropathology in Alzheimer’s disease models by targeting NRF2/SIRT3 pathway. Yuyuan Yao, et al. Cell Biosci. 2022;12:180. PMC9636768, F8

A graphic summary of the present study. A schematic drawing shows the working model of SAL-mediated neurite and mitochondrial protection in AD. Our findings suggest that SAL-mediated neurite and mitochondrial protection is dependent on SIRT3 expression. An elucidated mechanism of action is shown: SAL directly binds to transcription factor NRF2 and prevents its degradation by inhibiting the attachment of E3 ligase KEAP1, then promotes nuclear translocation of NRF2, and eventually favors SIRT3 transcription

Automatic matches of the figure's words to Mus musculus gene names (unchecked): Keap1, sal, 106821731, Sirt3
